Cocaine
Macaca fascicularis, Comparative Toxicogenomics Database, MeSH D003042

Cocaine results in increased expression of mRNA:
- CLU, CTNNB1, MAP2K1, NFIX, PRKACA, PTK2B (PMID 11299316)

Cocaine results in increased expression of protein:
- CTNNB1, MAP2K1, PRKACA, PTK2B (PMID 11299316)

Cocaine affects the expression of protein:
- CLU, NFIX (PMID 11299316)

Cocaine results in decreased expression of mRNA:
- DDIT3, JAK1 (PMID 11299316)
